CDC25C: innate immunity interactions
Curated in InnateDB. Organism: Homo sapiens.

- PIN1 interacts with CDC25C (physical association). affinity chromatography technology, PMID 10037602; affinity chromatography technology, PMID 9499405; pull down, epithelial cell, cervical cancer cell line, PMID 9499405; pull down, epithelial cell, cervical cancer cell line, PMID 10037602